An enzyme

The enzyme described above: Transferred to 1.12.98.4
EC 1.97.1.3
Class: Oxidoreductases > Other oxidoreductases > Sole sub-subclass for oxidoreductases that do not belong in the other subclasses

[Comment]
* Transferred entry: sulfur reductase. Now EC 1.12.98.4, sulfhydrogenase, since hydrogen is known to be the electron donor.

[History]
* EC 1.97.1.3 created 1992, deleted 2013
